Immunosuppressive Mechanisms in Brucellosis in Light of Chronic Bacterial Diseases
Immunosuppressive Mechanisms in Brucellosis in Light of Chronic Bacterial Diseases. Joaquin Miguel Pellegrini, et al. Microorganisms. 2022 Jul;10(7):1260. PMC9324529, F1

Mechanisms of Brucella’s antigen presentation impairment. Brucella has evolved multiple ways to dampen antigen presentation by (A) macrophages and (B) dendritic cells, preventing proficient development of an adaptive immunity. (A) Recognition of Brucella lipoproteins by TLR2 leads to IL-6-dependent inhibition of the transcription factor CIITA, resulting in diminished transcription and expression of IFN-γ-induced MHC-II. Moreover, Brucella abortus LPS (Ba LPS) reaches the cell surface, forming macrodomains with MHC-II molecules and interfering with the presentation of peptides to CD4+ T cells. This impairment also influences cytotoxic CD8+ T cells, since recognition of Brucella abortus RNA (Ba RNA) induces retention of MHCI molecules within the Golgi apparatus via TLR8 and the EGFR pathway. (B) The Omp25-SLAMF1 interaction limits NF-κB translocation to the nucleus, decreasing pro-inflammatory cytokine secretion and costimulatory molecules expression in dendritic cells. The Brucella effectors BtpA and BtpB, translocated to the cytoplasm during infection, interfere with TLR2 and TLR4 signalling and control dendritic cell maturation. In both cell types, the peculiar structure of the Ba LPS, specially its core, makes it poorly recognised by the TLR4-MD2 complex preventing full activation, NF-κB translocation and impairing dendritic cell maturation and T cell activation. Nuclear phosphorylated active NF-κB dimers are represented in green.

Possible Homo sapiens genes, matched automatically to the figure's text: TLR2, TLR8, EGFR, TLR4, SLAMF1, CD86, CD80
